Relations of Homo sapiens MRPS27 in Comparative Toxicogenomics Database, through Pathway Commons
Gene-to-gene relations here were derived automatically, often by joining two papers through a shared chemical. They need not mean that one gene acts on the other.

MRPS27 has its expression controlled by FGF2 [PMID 37664457].
MRPS27 has its state changed by OGA.
MRPS27 is affected by 17beta-estradiol [PMID 19167446]; CGP 52608 [PMID 28238834]; Enterolactone [PMID 19167446]; Resveratrol [PMID 23557933]; acrolein [PMID 32699268, 32845096]; aflatoxin B1 [PMID 27153756]; all-trans-retinoic acid [PMID 33167477]; alpha-pinene [PMID 32699268]; bisphenol A [PMID 34186270]; cadmium atom [PMID 35301059]; coumestrol [PMID 19167446]; doxorubicin [PMID 29803840]; enzyme inhibitor [PMID 23301498]; formaldehyde [PMID 23649840]; ivermectin [PMID 32959892]; lipopolysaccharide [PMID 31059760]; methyl methanesulfonate [PMID 23649840]; ozone [PMID 32699268, 32845096, 35430440]; paracetamol [PMID 25704631, 29067470, 31059760]; ribonucleotide; urethane [PMID 28818685]; volatile organic compound [PMID 32699268].
MRPS27 is in a complex with RORA.